Text mining of the figure suggests these Homo sapiens genes: INS, METTL6, LCMT2, LCMT1, ALDH3A2, CYP1B1, CASP3, GCDH, HADH, AADAT, ALDH9A1, ACMSD, MAOB, OGDH, KYNU, MAOA, GFER, CARM1, PRMT2
Text mining of the figure suggests these Mus musculus genes: Ad, Mettl6, Lcmt2, Lcmt1, Aldh3a2, Cyp1b1, Casp3, Gcdh, Hadh, Aadat, Aldh9a1, Acmsd, Maob, Hadha, Ogdh, Kynu, Maoa, Gfer, Carm1, Prmt2

Caption: A pathway representation of all the tryptophan related genes analyzed. The figure was created by Ingenuity Pathway Studio, by importing the frequency of differential expression along with the gene name. The genes were then mapped and the frequency of differential expression was overlaid on top of the respective gene. The numbers below each gene represent the number of datasets in which a t-test of the gene's expression level resulted in p ≥ 0.05. The intensity of the coloration is provided to show respectively the number of datasets in which differential expression occurred. Gene names are capitalized and small molecules are lower case.
Paper: An indicator of cancer: downregulation of Monoamine Oxidase-A in multiple organs and species. Leszek A Rybaczyk, et al. BMC Genomics. 2008;9:134-134. PMC2311292, F2
Pathway figure: Pathway representation of all the tryptophan related genes analyzed
